Regulon: sacY regulon
Organism: Bacillus subtilis 168
Source: CoryneRegNet 7
Regulator gene: BSU_38420, transcriptional antiterminator

Targets (3):
Operon starting at BSU_34450
  - sacB (BSU_34450), levansucrase; levanase (moonlighting): site TCGCGCGGGTTTGTTACTGATAAAGCAGGCAAGACCTAAAATG, experimental (DBTBS), PMID 2993818, 3086292, 2428811, 3118760, 2835582, 3039303, 1279678
Operon starting at BSU_38050
  - sacP (BSU_38050), phosphotransferase system (PTS) sucrose-specific enzyme IIBC component: site ATAAGCGGGATTGTGACTGGTAAAGCAGGCAAGACCTAAAATT, experimental (DBTBS), PMID 8702561
Operon starting at BSU_38410
  - sacX (BSU_38410), negative regulator of SacY: site TATGGCGGGATTGTGACTGGGCAGGCAGGCAAGACCCAATGAT, experimental (DBTBS), PMID 8535520
